Possible Homo sapiens genes, matched automatically to the figure's text: C3, C5, C6, C7
Possible Mus musculus genes, matched automatically to the figure's text: C3, C6, C7

Caption: Simplified overview of the complement pathway. Activation of the complement system commences via the classical, lectin, and/or alternative pathway, resulting in the formation of C3 convertase, which cleaves C3 into C3a and C3b. C3b further degrades to C3c but also activates C5 convertase, which cleaves C5 into C5a and C5b. C5b combined with other complement factors forms the terminal complement complex (TCC) or membrane attack complex (MAC). C3a and C5a are anaphylatoxins and are inducers of inflammation and coagulation. TCC leads to cell lysis and can also activate the coagulation pathway. The complement factors measured in this study are highlighted with a black outline.
Paper: Complement Activation in the Disease Course of Coronavirus Disease 2019 and Its Effects on Clinical Outcomes. Aline H de Nooijer, et al. J Infect Dis. 2020 Oct 10 ;223(2):214-224. PMC7797765, F1
Pathway figure: Simplified overview of the complement pathway
